ADP-L-glycero-beta-D-manno-heptose biosynthesis in Shewanella pealeana (strain ATCC 700345 / ANG-SQ1)

Class: Nucleotide-sugar biosynthesis

Sub-pathway: ADP-L-glycero-beta-D-manno-heptose from D-glycero-beta-D-manno-heptose 7-phosphate
Step 1 of 4: Bifunctional protein HldE, gene hldE (Spea_0646), UniProt A8H086, EC 2.7.1.167, 2.7.7.70
  D-glycero-beta-D-manno-heptose 7-phosphate + ATP = D-glycero-beta-D-manno-heptose 1,7-bisphosphate + ADP + H(+) [RHEA:27473]
  D-glycero-beta-D-manno-heptose 1-phosphate + ATP + H(+) = ADP-D-glycero-beta-D-manno-heptose + diphosphate [RHEA:27465]
  Function: Catalyzes the phosphorylation of D-glycero-D-manno-heptose 7-phosphate at the C-1 position to selectively form D-glycero-beta-D-manno-heptose-1,7-bisphosphate.
  Function: Catalyzes the ADP transfer from ATP to D-glycero-beta-D-manno-heptose 1-phosphate, yielding ADP-D-glycero-beta-D-manno-heptose.
  Evidence for the pathway: by sequence model
Step 3 of 4: Bifunctional protein HldE, gene hldE (Spea_0646), UniProt A8H086, EC 2.7.1.167, 2.7.7.70
  D-glycero-beta-D-manno-heptose 7-phosphate + ATP = D-glycero-beta-D-manno-heptose 1,7-bisphosphate + ADP + H(+) [RHEA:27473]
  D-glycero-beta-D-manno-heptose 1-phosphate + ATP + H(+) = ADP-D-glycero-beta-D-manno-heptose + diphosphate [RHEA:27465]
  Function: Catalyzes the phosphorylation of D-glycero-D-manno-heptose 7-phosphate at the C-1 position to selectively form D-glycero-beta-D-manno-heptose-1,7-bisphosphate.
  Function: Catalyzes the ADP transfer from ATP to D-glycero-beta-D-manno-heptose 1-phosphate, yielding ADP-D-glycero-beta-D-manno-heptose.
  Evidence for the pathway: by sequence model
